Pathway figure: Toll-like-receptor (TLR)-4, after activation by pathogen-associated molecular patterns (PAMPs) and danger-associated molecular patterns (DAMPs) supported by myeloid differentiation factor-2 (MD-2), initiates downstream signaling in two major ways
Paper: TLR-4 Signaling vs. Immune Checkpoints, miRNAs Molecules, Cancer Stem Cells, and Wingless-Signaling Interplay in Glioblastoma Multiforme—Future Perspectives. Jakub Litak, et al. Int J Mol Sci. 2020 May;21(9):3114. PMC7247696, F1
Candidate Homo sapiens genes, from OCR of the figure and alias matching: TLR4, TIRAP, MYD88, IRAK1, TRAF3, TRAF6, IRF3

Caption: Toll-like-receptor (TLR)-4, after activation by pathogen-associated molecular patterns (PAMPs) and danger-associated molecular patterns (DAMPs) supported by myeloid differentiation factor-2 (MD-2), initiates downstream signaling in two major ways. The first is the MyD88-dependent pathway connected with toll-interleukin 1 receptor domain-containing adaptor protein (TIRAP) resulting in myddosome formation, a structure containing IRAK-4 and IRAK-1 kinases. Activation of IRAK-1 results in TRAF-6 induction with collateral ubiquitination and phosphorylation. TRAF-6 promotes TAK-1. Activation of TAK-1 results in IKK/NF-κB complex formation and promotion. ERK1/2 kinases are also activated, which indicates activated protein-1 (Ap-1), the factor activating the transcription process. The second pathway, MyD88 -independent, connected with translocating chain-associating membrane (TRAM), leads through toll-like receptor adaptor molecule-1 (TRIF) activation resulting in TRAF-3 and TRAF-6 promotion. RIP is recruited by TRAF-6, activating RIP signaling on the TAK-1/ERK 1/2/Ap-1 axis. TRAF-3 activates IKK and TBK-1 to activate interferon regulatory factor-3 (IRF-3). IRF-3 induces interferon expression and other proinflammatory cytokines.
